RHEA:56292: fenbendazole monooxygenase (4'-hydroxylating)

Enzyme classification: EC 1.14.14.75, fenbendazole monooxygenase (4'-hydroxylating)
Equation: fenbendazole + reduced [NADPH--hemoprotein reductase] + O2 = 4'-hydroxyfenbendazole + oxidized [NADPH--hemoprotein reductase] + H2O + H(+)
Left side:
- fenbendazole: CHEBI:77092; formula C15H13N3O2S, charge 0; SMILES COC(=O)Nc1nc2cc(Sc3ccccc3)ccc2[nH]1
- reduced [NADPH--hemoprotein reductase]: GENERIC:11964; reactive part FMNH2 (CHEBI:57618)
- O2 [dioxygen]: CHEBI:15379; formula O2, charge 0; SMILES O=O
Right side:
- 4'-hydroxyfenbendazole [hydroxyfenbendazole]: CHEBI:140184; formula C15H13N3O3S, charge 0; SMILES COC(=O)Nc1nc2cc(Sc3ccc(O)cc3)ccc2[nH]1
- oxidized [NADPH--hemoprotein reductase]: GENERIC:11965; reactive part FMN (CHEBI:58210)
- H2O [water]: CHEBI:15377; formula H2O, charge 0; SMILES O
- H(+) [hydron]: CHEBI:15378; formula H, charge 1; SMILES [H+]
Reaction SMILES (left to right): COC(=O)N/C1=N/C2=CC(SC3=CC=CC=C3)=CC=C2N1.CC1=C(C)C=C2C(=C1)NC1=C(NC(=O)NC1=O)N2C[C@H](O)[C@H](O)[C@H](O)COP(=O)([O-])[O-].O=O>>COC(=O)N/C1=N/C2=CC(SC3=CC=C(O)C=C3)=CC=C2N1.CC1=C(C)C=C2C(=C1)/N=C1/C(=O)[N-]C(=O)N=C1N2C[C@H](O)[C@H](O)[C@H](O)COP(=O)([O-])[O-].[H]O[H].[H+]
Status: approved, chemically balanced.
Cross-references: MetaCyc RXN-19053; KEGG R12071

Enzymes curated in Swiss-Prot (1 proteins, 1 organisms):
- Homo sapiens (Human): CYP2C19, Cytochrome P450 2C19 (P33261; experimental; PMID:23959307)

Literature: PMID:23959307
